Nipbl (MGI:MGI:1913976)
Organism: Mus musculus
Type: Gene Ontology causal activity model

Annotated activities:
- Nipbl has chromatin binding; input Nanog; occurs in embryonic stem cell [direct assay: PMID 20720539]
- Nipbl has chromatin binding; input Pou5f1; occurs in embryonic stem cell [direct assay: PMID 20720539]
- Nipbl has mediator complex binding; occurs in embryonic stem cell [direct assay: PMID 20720539]
- Nipbl acts causally upstream of or within embryonic cranial skeleton morphogenesis [mutant phenotype: PMID 19763162]
- Nipbl acts causally upstream of or within fat cell differentiation [mutant phenotype: PMID 19763162]
- Nipbl acts causally upstream of or within embryonic viscerocranium morphogenesis [mutant phenotype: PMID 19763162]
- Nipbl acts causally upstream of or within positive regulation of multicellular organism growth [mutant phenotype: PMID 19763162]
- Nipbl acts causally upstream of or within positive regulation of ossification [mutant phenotype: PMID 19763162]
- Nipbl acts causally upstream of or within stem cell population maintenance (acts on population of epiblast cell) [mutant phenotype: PMID 20720539]
- Nipbl acts causally upstream of or within heart development [mutant phenotype: PMID 19763162]
- Nipbl acts causally upstream of or within positive regulation of transcription by RNA polymerase II [mutant phenotype: PMID 23920377]
Other statements:
- Nipbl (located in chromatin) [direct assay: PMID 23920377]